Protein: EPHA2 (EPH receptor A2)
Species: Homo sapiens
Database: PhosphoSitePlus regulatory sites
Protein type: EC 2.7.10.1; KINASE; Kinase, protein; Membrane protein, integral; Protein kinase, TK; Protein kinase, tyrosine (receptor)
UniProt: P29317

Modified sites with a known effect (9):
- Y588 phosphorylation: QLKPLKTyVDPHTYE | domain EphA2_TM | function: activity, induced; molecular association, regulation; enzymatic activity, induced | process: carcinogenesis, induced; cell differentiation, altered; carcinogenesis, inhibited; cell motility, induced; cell motility, altered; cell adhesion, altered | protein binding: VAV2 (induced); NCK1 (induced); VAV3 (induced) | PMID 18387945; 19193766; 32005975; 33196021
- Y594 phosphorylation: TYVDPHTyEDPNQAV | domain EphA2_TM | function: molecular association, regulation; enzymatic activity, induced | process: cell differentiation, altered; cell motility, altered | protein binding: VAV2 (induced); VAV3 (induced) | PMID 18387945
- Y735 phosphorylation: KYLANMNyVHRDLAA | domain PK_Tyr_Ser-Thr | function: molecular association, regulation | process: cell differentiation, altered; cell motility, altered | protein binding: PIK3R1 (induced) | PMID 18387945
- Y772 phosphorylation: EDDPEATyTTSGGKI | domain PK_Tyr_Ser-Thr | function: phosphorylation | process: carcinogenesis, induced; carcinogenesis, inhibited; cell growth, induced; signaling pathway regulation | note: induces SHP2 and ERK1/2 phosphorylation and regulates the Shp2/Erk-1/2 signaling pathway; inhibits ERK and AKT phosphorylation | PMID 32848131; 37816703
- S892 phosphorylation: ADFDPRVsIRLPSTS | process: signaling pathway regulation | note: MEK-ERK-RSK signaling | PMID 32413552
- S897 phosphorylation: RVSIRLPsTSGSEGV | function: receptor internalization, induced; protein stabilization; molecular association, regulation; intracellular localization; phosphorylation | process: carcinogenesis, induced; cell motility, induced; signaling pathway regulation; DNA repair, induced; endocytosis, induced; cell growth, induced; apoptosis, inhibited; cell motility, altered; cytoskeletal reorganization | protein binding: DNAPK (induced); ephexin-1 (induced); EGFR (induced) | PMID 19573808; 24486585; 25908849; 26158630; 32737118; 33196021; 33671073; 33907562; 34006609; 34018641; 34445353; 34484860; 35110502; 35668076; 36998455; 37063424; 37179400; 37816703; 38233537
- Y921 phosphorylation: ESIKMQQyTEHFMAA | domain SAM_1 | function: molecular association, regulation | protein binding: GRB2 (induced); SHIP-2 (induced) | PMID 24825902
- Y930 phosphorylation: EHFMAAGyTAIEKVV | domain SAM_1 | function: molecular association, regulation; enzymatic activity, induced | process: cell differentiation, altered; cell motility, induced | protein binding: GRB2 (induced); NCK1 (induced); VAV3 (induced); SHIP-2 (induced); PIK3R1 (induced) | PMID 18387945; 23358419; 24825902
- Y960 phosphorylation: GHQKRIAySLLGLKD | domain SAM_1 | function: molecular association, regulation | protein binding: SHIP-2 (induced) | PMID 24825902
